MNXR116196: R221-RXN.c

Reaction: octan-1-ol + Acceptor = octanal + a reduced two electron carrier
Not balanced or not checked.
EC numbers: 1.1.99; 1.1.99.-

The same reaction in each source database:
- MetaCyc R221-RXN: octan-1-ol + an oxidized electron carrier <=> 1-octanal + a reduced two electron carrier
- ModelSEED rxn20682 (R221-RXN.c): 1-Octanol + Acceptor = 1-Octanal + Donor-H2
- ModelSEED rxn20683 (R221-RXN.p): 1-Octanol + Acceptor = 1-Octanal + Donor-H2
